PAX8: innate immunity interactions
Curated in InnateDB. Organism: Homo sapiens.

PAX8 interacts with HNF4A (physical association; PAX8 dna). chromatin immunoprecipitation assays, hepatocyte, liver, PMID 14988562